methylthiopropanonate degradation II (demethylation)

Organisms with evidence: not recorded in this copy
Source: MetaCyc

Reaction steps:
1. 3-(methylsulfanyl)propanoate + a tetrahydrofolate => 3-sulfanylpropanoate + a 5-methyltetrahydrofolate (EC 2.1.1.-; RXN-9738)
   enzyme: 3-S-methylmercaptopropionate S-demethylase, gene not recorded

Identifier: PWY-6045
Synonyms: MTPA degradation; methylthiopropionate degradation II (demethylation)
Pathway class: Methylthiopropanoate Degradation
Expected taxonomic range: Bacteria
